SynGO synapse annotation of Itgb3
GO-CAM causal activity model. Organism: Rattus norvegicus.
Rationale: 30/4/2018 Pim Fig.3: "β1 and β3 integrins control GlyR lateral diffusion" Fig.4: "1 and β3 integrins modulate GlyR confinement and dwell time at synapses" Fig.5: "β1 and β3 integrins control gephyrin amount and exchanges at synapses" Literal: "Altogether, our data indicate that the modulation of gephyrin synaptic turnover by β1 and β3 integrins controls the dwell time and the number of GlyRs at synapses.". Experimental description: "Primary cultures of spinal cord neurons were prepared from embryonic Sprague Dawley rats at day 14", Online methods

Annotated activities:
1. activity of Itgb3 [PMID 20935643]
   part of: regulation of postsynaptic neurotransmitter receptor diffusion trapping (occurs in glycinergic synapse (part of spinal cord)) [PMID 20935643]

Gene products: Itgb3